# Fendiline hydrochloride
KEGG drug D07943
Also called: Sensit (TN)

Properties
- Formula: C23H25N. HCl
- Exact mass: 351.1754
- Mol weight: 351.91

Efficacy
- Vasodilator, Calcium channel blocker

Targets
- CACNA1-L

Pathways of the targets
- Calcium signaling pathway (hsa04020)
- Cardiac muscle contraction (hsa04260)
- Adrenergic signaling in cardiomyocytes (hsa04261)
- Vascular smooth muscle contraction (hsa04270)

Interactions
- Drug interaction

Class
- Cardiovascular agent
- DG01575  Calcium channel blocker
- DG01496  Calcium channel L type blocker
- DG01653  Antiarrhythmics
- DG01807  Phenylalkylamine derivative

Classification
- Anatomical Therapeutic Chemical (ATC) classification > C CARDIOVASCULAR SYSTEM > C08 CALCIUM CHANNEL BLOCKERS > C08E NON-SELECTIVE CALCIUM CHANNEL BLOCKERS > C08EA Phenylalkylamine derivatives > C08EA01 Fendiline
- Drug groups > Cardiovascular agent > DG01575  Calcium channel blocker > DG01496  Calcium channel L type blocker > DG00332  Fendiline
- Drug groups > Cardiovascular agent > DG01653  Antiarrhythmics > DG01807  Phenylalkylamine derivative > DG00332  Fendiline
- Target-based classification of drugs > Ion channels > Voltage-gated ion channels > Calcium channels > CACNA1-L

Comment
- ATC code: C08EA01
- Chemical structure group: DG00332

Cross-references
- CAS: 13636-18-5
- PubChem: 96024638
- LigandBox: D07943
- J-GLOBAL: J280.744K
